Ube2a (MGI:MGI:102959)
Organism: Mus musculus
Type: Gene Ontology causal activity model

Annotated activities:
- Ube2a acts causally upstream of or within maternal process involved in female pregnancy [PMID 15169909]
- Ube2a acts causally upstream of or within not in utero embryonic development [PMID 15169909]
- Ube2a acts causally upstream of or within protein ubiquitination [PMID 25023518]
- Ube2a acts causally upstream of or within in utero embryonic development [PMID 15169909]
- Ube2a acts causally upstream of or within blastocyst hatching [PMID 27869233]
- Ube2a has protein binding; input Rfpl4 [PMID 12525704]
- Ube2a has protein binding; input Rad18 [PMID 12509447]
- Ube2a has protein binding; input Ccnb1 [PMID 12525704]
- Ube2a has protein binding; input Ubr3 [PMID 17462990]
- Ube2a has protein binding; input Ubr1 [PMID 17462990]
- Ube2a has ubiquitin conjugating enzyme activity [PMID 17462990]
- Ube2a has ubiquitin protein ligase binding [PMID 17462990]
Other statements:
- Ube2a (located in XY body (part of spermatocyte; part of germ cell of testis)) [PMID 15383616]
- Ube2a (located in chromatin (part of primary spermatocyte)) [PMID 15383616]
- Ube2a (located in chromatin) [PMID 15657431]